guaijaverin
Homo sapiens, Comparative Toxicogenomics Database, MeSH C519462

Guaijaverin binds to protein:
- ALB (PMID 22820048)
